Caption: a) Biosynthetically, UDP-α-d-glucose (3) is derived either from glycolytic intermediate 12, or from β-d-galactose (101) via the Leloir pathway (see text for details). The pentose moieties of calicheamicin (104) and avilamycin (107) are likely derived from a UDP-α-d-glucose (3) precursor. A separate group of UDP-sugars are derived from the glycolytic intermediate fructose-6-phosphate (13) via UDP-N-acetyl-d-glucosamine (5, see text for details). Compound 5 is likely the biosynthetic precursor of many aminoglycoside sugars, many of which are 2-aminosugars (see ).
Paper: Natural Product Sugar Biosynthesis and Enzymatic Glycodiversification. Christopher J. Thibodeaux, et al. Angew Chem Int Ed Engl. ;47(51):9814-9859. PMC2796923, SF4
Pathway figure: Natural Product Sugar Biosynthesis and Enzymatic Glycodiversification
